Pathway figure: Inflammation in the Pathogenesis of Arrhythmogenic Cardiomyopathy: Secondary Event or Active Driver?
Paper: Inflammation in the Pathogenesis of Arrhythmogenic Cardiomyopathy: Secondary Event or Active Driver?. Viviana Meraviglia, et al. Front Cardiovasc Med. 2021;8:784715. PMC8720743, F2
Text mining of the figure suggests these Homo sapiens genes: TGFB1, MAPK1, MAPK3, MAPK11, MAPK12, MAPK13, MAPK14, MAPK8, MAPK9, MAPK10, CRK, AIMP2, GRAP2, AHSA1, POLDIP2, NFKB1, GSK3B, WNT1, WNT2, WNT2B, WNT3, WNT3A, WNT4, WNT6, WNT7A, WNT7B, WNT8A, WNT8B, WNT9A, WNT9B, WNT10A, WNT10B, WNT11, WNT16, WNT5A, WNT5B

Caption: Players involved in the inflammatory theory of ACM pathogenesis, ultimately leading to fibro-fatty replacement. Defects in the desmosomes caused by pathogenic mutations (A) trigger signaling cascades leading to the dysregulation of the Wnt pathway (inhibition) and the Hippo, GSK3β, NFκB, and TGF-β1/p38 MAPK pathways (activation) (B). Abnormalities in these signaling pathways lead to the activation of inflammatory, apoptotic, and fibrotic/adipogenic genes, thus resulting in the secretion of inflammatory cytokines (i.e., TNF-α, IL-1, IL-6, IL-8, IL-17) and the infiltration of inflammatory cells (i.e., T-lymphocytes, neutrophils, macrophages, mast cells) (C) and cellular damage associated with cardiac cell death (D) and fibro-fatty replacement (E). During tissue injury and myocardial degeneration, damaged mitochondria release danger-associated molecular patterns (DAMPs, as reactive oxygen species (ROS) and mitochondrial (mt)DNA fragments), thus further precipitating the immune responses and perpetuating inflammation, apoptosis and fibro-adipogenesis (F). Physical stress due to strenuous exercise not only causes mechanical injury and cell death in the presence of damaged desmosomes, but also stimulates the activation of the immune response and the production of pro-inflammatory mediators (G). The myocardium carrying pathogenic alterations in genes encoding desmosomal proteins is more vulnerable to the presence of infectious agents (i.e., cardiotropic viruses, bacteria, protozoan), leading to the amplification of myocardial inflammation, severe myocyte damage and subsequent precipitation of the disease (H). Desmosomal disruption and myocardial damage might stimulate an immune response by the production of auto-antibodies such as anti-DSG2 (desmoglein 2), AHA (anti-heart), and AIDA (anti-intercalated disk) antibodies (I).
